Candidate Homo sapiens genes, from OCR of the figure and alias matching: ANGPTL3, PCSK9, LPL, LDLR, APC, APOA5, IL1B, SORT1

Caption: Interplay of well-known germline and somatic mutations in atherogenesis. In the liver, cholesterol biosynthesis begins with acetyl-CoA, and intracellular cholesterol levels are regulated with assistance the SREBP2 pathway. Statins interfere with cholesterol synthesis by inhibiting HMG-CoA reductase, leading to a drop in intracellular cholesterol levels, synthesis of more LDL receptors, and increased uptake of LDL cholesterol from the circulation. PCSK9 molecules help regulate the number of LDL receptors on the cell surface by aiding in their uptake from the cell membrane and transport to the lysosome for degradation. Evolocumab and alirocumab inhibit the activity of PCSK9, allowing more LDLR-mediated uptake of serum cholesterol. Sortilin expression, mediated by enhancers at the chromosome 1p13 locus, promotes release of mature VLDL particles into the circulation, PCSK9 secretion, and macrophage lipid accumulation leading to foam cell formation. In the circulation, various forms of lipoproteins combined with lipid molecules transport their contents throughout the body. APOA5 and APOC3 on VLDL particles participate in triglyceride metabolism and inhibit lipoprotein lipase (LPL), respectively. ANGPTL3 also inhibits LPL, leading to increased circulating levels of cholesterol and triglycerides, which are deposited in the endothelium of the vasculature. In the bone marrow, somatic mutations in TET2 lead to hyperproliferative advantage for a subset of haematopoietic pluripotent stem cells (HPSCs), leading to clonal haematopoiesis of indeterminate potential (CHIP). The clonal monocytes that result from further replication produce an abundance of IL-1 beta, which promotes further inflammatory cascades and is in part inhibited by canakinumab. These macrophages adhere to the lipid-rich endothelium and traverse it. Within the vessel wall, mitochondrial dysfunction and generation of ROS leads to oxidation of LDL, generation of more inflammatory cytokines, and further damage to surrounding cells. Macrophages consume this oxidized LDL to become foam cells. Vascular smooth muscle cells (VSMCs) proliferate, damaged cells apoptose, and the atheroma continues to grow.
Paper: Completing the genetic spectrum influencing coronary artery disease: from germline to somatic variation. Aniruddh P Patel, et al. Cardiovasc Res. 2019 Apr 15;115(5):830-843. PMC6452301, F4
Pathway figure: Interplay of well-known germline and somatic mutations in atherogenesis
